EC 1.1.1.1: alcohol dehydrogenase (BRENDA) (part 15 of 39)

Cofactors (continued):
- NADH; further papers [Andersson 1982, Pietruszko 1982, Dahl 1983, Ramaswamy 1999, Adolph 1991, Freudenreich 1984, Samama 1986, Eklund 1989, Dworschack 1977, Maret 1979, Skerker 1989, Benach 1999, Tsai 1982, Favilla 1980, Ryzewski 1980, Winberg 1994, von Bahr-Lindstroem 1978, Hoshino 1985, Keung 1989b, Keung 1988, Algar 1983, Julia 1987, Pares 1990, Mezey 1983, Hjelmqvist 1996]
- NADH; further papers [Kedishvili 1995, Plapp 1986, Li 1994, Pearl 1993, Shafqat 1996, Retzios 1981, Bauermeister 1978, Nussrallah 1989, Winberg 1986, Winberg 1988, Heinstra 1988, Juan 1981, Lee 1982, Rella 1987, Wills 1981, Kinoshita 1985, Grondal 1983, Ammendola 1992, Tihanyi 1989, Liang 1990, Hatanaka 1972, Stiborova 1979, Lai 1982, Leblova 1972, Langston 1980]
- NADH; further papers [Langston 1979, Mayne 1985, Shimomura 1983, Creaser 1985, Yabe 1992, Morosoli 1974, Rudge 1986, Indrati 1992, Tkachenko 2000, Drewke 1988, Yamazaki 1984, Mazid 1982, Dickinson 1973, Ganzhorn 1987, Weinhold 1995, Pocker 1996, Leskovac 1998, Keung 1996, Yin 1990, Osterman 1993, Langeland 1999, Hensgens 1993, Flores 1996, Persson 1993, Gergel 1996]
- NADH; further papers [Hadizadeh 2004, Stroemberg 2004, Yoon 2002, Espinosa 2004, Chou 2002, Levin 2004, Kragl 1996, Vicenzi 1997, Sit 1990, Blacklock 1993, Inoue 2005, Kalnenieks 2005, Hirano 2005, Manriquez 2006, Esposito 2003b, Cannio 1999, Esposito 2002, Raia 2001, Pennacchio 2008, Staab 2008, Yanai 2009, Suwannarangsee 2012, Zhou 2013, Wang 2011, Giersberg 2012]
- NADH; further papers [Komatsu 2011, Pennacchio 2013b, Extance 2013, Kirmair 2015, Liang 2014, Kannuchamy 2016, Guagliardi 1996, Lo 2015, Brown 2011, Hong 2015, Keller 2017, Wang 2017, Ashraf 2017a, Kwak 2014, Campbell 2010, Haghighi 2020, Kamenskikh 2018, Plapp 2021, Dumont 2018, Liu 2009, Pony 2020]
- NADH (Adh3 is strictly dependent on NAD+/NADH, and shows no activity with NADP+/NADPH as cofactor); Oenococcus oeni [Elleuche 2013]
- NADH (NADH binding sites are Gly270-Gly291 and Glu599-Met622); Chlamydomonas reinhardtii [Van Lis 2017]
- NADH (a NADH-dependent alcohol dehydrogenase); Acetobacter aceti, Gluconacetobacter diazotrophicus, Komagataeibacter medellinensis, Aminobacter aminovorans, Acetobacter senegalensis, Komagataeibacter xylinus [Shah 2018]
- NADH (activity with mutants G223D/T224I and G223D/T224I/H225N); Pelophylax perezi [Rosell 2003]
- NADH (cofactor binding analysis with wild-type and mutant enzymes, crystal structure analysis, overview); Rhodococcus ruber [Enugala 2020]
- NADH (cofactor binding mode); Saccharomyces cerevisiae [Leskovac 2002]
- NADH (dependent); Saccharolobus solfataricus [Trincone 1990]
- NADH (dependent on); Acetobacter pasteurianus, Rhodococcus ruber [Chinnawirotpisan 2003, Kosjek 2004]
- NADH (kinetics of coenzyme binding in the pH range 10-12); Equus caballus [Kvassman 1987]
- NADH (preferred coenzyme); Equus caballus [Ryzewski 1977]
- NADH (preferred cofactor); Citrobacter sp. S-77, Saccharomyces cerevisiae [Tsuji 2016b, Ouyang 2021]
- NADH (required); [Candida] maris [Kawano 2011]
- NADH (strict requirement for NAD(H) as the coenzyme, no activity with NADPH. The specificity constant value is 6fold higher for NADH than NAD+); Sulfolobus acidocaldarius [Pennacchio 2013a]
- NADH (strict requirement for NAD(H) as the coenzyme. Critical role of the D37 residue in discriminating NAD(H) from NADP(H)); Thermus thermophilus [Pennacchio 2008]
- NADH (strictly required); Sulfolobus acidocaldarius [Pennacchio 2010a]
- NADH (the cofactor NADH can be recycled with D-glucose dehydrogenase/D-glucose system or in a coupled substrate approach using isopropanol as the hydrogen donor); Pyrococcus furiosus [Zhu 2009]
- NADH (the enzyme transfers the pro-S hydrogen of [4R-(2)H]NADH and exhibits Prelog specificity); Thermus thermophilus [Pennacchio 2010b]
- NADH (the specificity constant value is 21-fold higher for NADH than NAD+. No activity with NADP(H)); Sulfolobus acidocaldarius [Pennacchio 2010a]
- NADH (three-dimensional enzyme-bound structure analysis); Saccharomyces pastorianus [Guntupalli 2021]
- NADP+; Thermoanaerobacter brockii, Saccharomyces cerevisiae, Thermococcus kodakarensis, Citrobacter sp. S-77, Pyrococcus furiosus [Lamed 1980, Miroliaei 2002, Wu 2013, Tsuji 2016b, Solanki 2017]

References:
[Kvassman 1987] Kvassman, J.; Pettersson, G. Kinetics of coenzyme binding to liver alcohol dehydrogenase in the pH range 10-12 (1987), Eur. J. Biochem., 166, 167-172.
[Andersson 1982] Andersson, L.; Mosbach, K. Alcohol dehydrogenase from horse liver by affinity chromatography (1982), Methods Enzymol., 89, 435-445.
[Pietruszko 1982] Pietruszko, R. Alcohol dehydrogenase from horse liver, steroid-active SS isoenzyme (1982), Methods Enzymol., 89, 429-435.
[Dahl 1983] Dahl, K.H.; Eklund, H.; McKinley-McKee, J.S. Enantioselective affinity labelling of horse liver alcohol dehydrogenase. Correlation of inactivation kinetics with the three-dimensional structure of the enzyme (1983), Biochem. J., 211, 391-396.
[Ramaswamy 1999] Ramaswamy, S. Dynamics in alcohol dehydrogenase elucidated from crystallographic investigations (1999), Adv. Exp. Med. Biol., 7, 275-284.
[Adolph 1991] Adolph, H.W.; Maurer, P.; Schneider-Bernloehr, H.; Sartorius, C.; Zeppezauer, M. Substrate specificity and stereoselectivity of horse liver alcohol dehydrogenase. Kinetic evaluation of binding and activation parameters controlling the catalytic cycles of unbranched, acyclic secondary alcohols and ketones as substrates of the native and active-site-specific Co(II)-substituted enzyme (1991), Eur. J. Biochem., 201, 615-625.
[Freudenreich 1984] Freudenreich, C.; Samama, J.P.; Biellmann, J.F. Design of inhibitors from the three-dimensional structure of alcohol dehydrogenase. Chemical synthesis and enzymatic properties (1984), J. Am. Chem. Soc., 106, 3344-3353.
[Samama 1986] Samama, J.P.; Hirsch, D.; Goulas, P.; Biellmann, J.F. Dependence of the substrate specificity and kinetic mechanism of horse-liver alcohol dehydrogenase on the size of the C-3 pyridinium substituent. 3-Benzoylpyridine-adenine dinucleotide (1986), Eur. J. Biochem., 159, 375-380.
[Eklund 1989] Eklund, H. Coenzyme binding in alcohol dehydrogenase (1989), Biochem. Soc. Trans., 17, 293-296.
[Dworschack 1977] Dworschack, R.T.; Plapp, B.V. Kinetics of native and activated isozymes of horse liver alcohol dehydrogenase (1977), Biochemistry, 16, 111-116.
[Maret 1979] Maret, W.; Andersson, I.; Dietrich, H.; Schneider-Bernloehr, H.; Einarsson, R.; Zeppezauer, M. Site-specific substituted cobalt(II) horse liver alcohol dehydrogenases. Preparation and characterization in solution, crystalline and immobilized state (1979), Eur. J. Biochem., 98, 501-512.
[Skerker 1989] Skerker, P.S.; Clark, D.S. Thermostability of alcohol dehydrogenase: evidence for distinct subunits with different deactivation properties (1989), Biotechnol. Bioeng., 33, 62-71.
[Benach 1999] Benach, J.; Atrian, S.; Gonzalez-Duarte, R.; Ladenstein, R. The catalytic reaction and inhibition mechanism of Drosophila alcohol dehydrogenase: observation of an enzyme-bound NAD-ketone adduct at 1.4 A resolution by X-ray crystallography (1999), J. Mol. Biol., 289, 335-355.
[Tsai 1982] Tsai, C.S. Multifunctionality of liver alcohol dehydrogenase: kinetic and mechanistic studies of esterase reaction (1982), Arch. Biochem. Biophys., 213, 635-642.
[Favilla 1980] Favilla, R.; Cavatorta, P.; Mazzini, A.; Fava, A. The peroxidatic reaction catalyzed by horse liver alcohol dehydrogenase. 2. Steady-state kinetics and inactivation (1980), Eur. J. Biochem., 104, 223-227.
[Ryzewski 1980] Ryzewski, C.N.; Pietruszko, R. Kinetic mechanism of horse liver alcohol dehydrogenase SS (1980), Biochemistry, 19, 4843-4848.
[Ryzewski 1977] Ryzewski, C.N.; Pietruszko, R. Horse liver alcohol dehydrogenase SS: purification and characterization of the homogenous isoenzyme (1977), Arch. Biochem. Biophys., 183, 73-82.
[Winberg 1994] Winberg, J.O.; McKinley-McKee, J.S. Drosophila melanogaster alcohol dehydrogenase: product-inhibition studies (1994), Biochem. J., 301, 901-909.
[von Bahr-Lindstroem 1978] von Bahr-Lindstroem, H.; Andersson, L.; Mosbach, K.; Joernvall, H. Purification and characterization of chicken liver alcohol dehydrogenase (1978), FEBS Lett., 89, 293-297.
[Hoshino 1985] Hoshino, T.; Ishigura, I.; Ohta, Y. Rabbit liver alcohol dehydrogenase: purification and properties (1985), J. Biochem., 97, 1163-1172.
[Keung 1989b] Keung, W.M.; Yip, P.K. Rabbit liver alcohol dehydrogenase: isolation and characterization of class I isozymes (1989), Biochem. Biophys. Res. Commun., 158, 445-453.
[Keung 1988] Keung, W.M. A genuine organ specific alcohol dehydrogenase from hamster testes: isolation, characterization and developmental changes (1988), Biochem. Biophys. Res. Commun., 156, 38-45.
[Algar 1983] Algar, E.M.; Seeley, T.L.; Holmes, R.S. Purification and molecular properties of mouse alcohol dehydrogenase isozymes (1983), Eur. J. Biochem., 137, 139-147.
[Julia 1987] Julia, P.; Farres, J.; Pares, X. Characterization of three isoenzymes of rat alcohol dehydrogenase. Tissue distribution and physical and enzymatic properties (1987), Eur. J. Biochem., 162, 179-189.
[Pares 1990] Pares, X.; Moreno, A.; Cederlund, E.; Hoeoeg, J.O.; Joernvall, H. Class IV mammalian alcohol dehydrogenase. Structural data of the rat stomach enzyme reveal a new class well separated from those already characterized (1990), FEBS Lett., 277, 115-118.
[Mezey 1983] Mezey, E.; Potter, J.J. Separation and partial characterization of multiple forms of rat liver alcohol dehydrogenase (1983), Arch. Biochem. Biophys., 225, 787-794.
[Hjelmqvist 1996] Hjelmqvist, L.; Shafqqat, J.; Siddiqi, A.R.; Joernvall, H. Linking of isoenzyme and class variability patterns in the emergence of novel alcohol dehydrogenase functions. Characterization of isozymes in Uromastix hardwickii (1996), Eur. J. Biochem., 236, 563-570.
[Kedishvili 1995] Kedishvili, N.Y.; Bosron, W.F.; Stone, C.L.; Hurley, T.D.; Peggs, C.F.; Thomasson, H.R.; Popov, K.M.; Carr, L.G.; Edenberg, H.J.; Li, T.K. Expression and kinetic characterization of recombinant human stomach alcohol dehydrogenase. Active-site amino acid sequence explains substrate specificity copared with liver isozymes (1995), J. Biol. Chem., 270, 3625-3630.
[Plapp 1986] Plapp, B.V.; Sogin, D.C.; Dworschack, R.T.; Bohlken, D.P.; Woenckhaus, C. Kinetics of native and modified liver alcohol dehydrogenase with coenzyme analogues: isomerization of enzyme-nicotinamide adenine dinucleotide complex (1986), Biochemistry, 25, 5396-5402.
[Li 1994] Li, H.; Hallows, W.H.; Punzi, J.S.; Marquez, V.E.; Carrell, H.L.; Pankiewicz, K.W.; Watanabe, K.A.; Goldstein, B.M. Crystallographic studies of two alcohol dehydrogenase-bound analogues of thiazole-4-carboxamide adenine dinucleotide (TAD), the active anabolite of the antitumor agent tiazofurin (1994), Biochemistry, 33, 23-32.
[Pearl 1993] Pearl, L.H.; Demasi, D.; Hemmings, A.M.; Sica, F.; Mazzarella, L.; Raia, C.A.; D'Auria, S.; Rossi, M. Crystallization and preliminary X-ray analysis of an NAD(+)-dependent alcohol dehydrogenase fromthe extreme thermophilic archaebacterium Sulfolobus solfataricus (1993), J. Mol. Biol., 229, 782-784.
[Shafqat 1996] Shafqat, J.; Hjelmqvist, L.; Joernvall, H. Liver class-I alcohol dehydrogenase isozyme relationships and constant patterns in a variable basic structure. Distinctions from characterization of an ethanol dehydrogenase in cobra, Naja naja (1996), Eur. J. Biochem., 236, 571-578.
[Retzios 1981] Retzios, A.; Thatcher, D.R. Characterization of the Adhf and Adhus alleloenzymes of Drosophila melanogaster (fruitfly) alcohol dehydrogenase (1981), Biochem. Soc. Trans., 9, 298-299.
[Bauermeister 1978] Bauermeister, A.; Sargent, J. Purification and properties of an alcohol dehydrogenase from the liver and intestinal caecum of rainbow trout (Salmo gairdnerii) (1978), Biochem. Soc. Trans., 6, 222-224.
[Nussrallah 1989] Nussrallah, B.A.; Dam, R.; Wagner, F.W. Characterization of Coturnix quail liver alcohol dehydrogenase enzymes (1989), Biochemistry, 28, 6245-6251.
[Winberg 1986] Winberg, J.O.; Hovik, R.; McKinley-McKee, J.S.; Juan, E.; Gonzalez-Duarte, R. Biochemical properties of alcohol dehydrogenase from Drosophila lebanonensis (1986), Biochem. J., 235, 481-490.
[Winberg 1988] Winberg, J.O.; McKinley-McKee, J.S. Drosophila melanogaster alcohol dehydrogenase. Biochemical properties of the NAD+-plus-acetone-induced isoenzyme conversion (1988), Biochem. J., 251, 223-227.
[Heinstra 1988] Heinstra, P.W.H.; Thoerig, G.E.W.; Scharloo, W.; Drenth, W.; Nolte, R.J.M. Kinetics and thermodynamics of ethanol oxidation catalyzed by genetic variants of the alcohol dehydrogenase from Drosophila melanogaster and D. simulans (1988), Biochim. Biophys. Acta, 967, 224-233.
[Juan 1981] Juan, E.; Gonzalez-Duarte, R. Determination of some biochemical and structural features of alcohol dehydrogenases from Drosophila simulans and Drosophila virilis. Comparison of their properties with the Drosophila melanogaster Adhs enzyme (1981), Biochem. J., 195, 61-69.
[Lee 1982] Lee, C.Y. Alcohol dehydrogenase from Drosophila melanogaster (1982), Methods Enzymol., 89, 445-450.
[Rella 1987] Rella, R.; Raia, C.A.; Pensa, M.; Pisani, F.M.; Gambacorta, A.; de Rosa, M.; Rossi, M. A novel archaebacterial NAD+-dependent alcohol dehydrogenase. Purification and properties (1987), Eur. J. Biochem., 167, 475-479.
[Wills 1981] Wills, C.; Kratofil, P.; Londo, D.; Martin, T. Characterization of the two alcohol dehydrogenases of Zymomonas mobilis (1981), Arch. Biochem. Biophys., 210, 775-785.
[Kinoshita 1985] Kinoshita, S.; Kakizono, T.; Kadota, K.; Das, K.; Taguchi, H. Purification of two alcohol dehydrogenases from Zymomonas mobilis and their properties (1985), Appl. Microbiol. Biotechnol., 22, 249-254.
[Grondal 1983] Grondal, E.J.M.; Betz, A.; Kreuzberg, K. Partial purification and properties of alcohol dehydrogenase from unicellular green alga Chlamydomonas moewusii (1983), Phytochemistry, 22, 1695-1699.
[Ammendola 1992] Ammendola, S.; Raia, C.A.; Caruso, C.; Camardella, L.; D'Auria, S.; De Rosa, M.; Rossi, M. Thermostable NAD(+)-dependent alcohol dehydrogenase from Sulfolobus solfataricus: gene and protein sequence determination and relationship to other alcohol dehydrogenases (1992), Biochemistry, 31, 12514-12523.
[Tihanyi 1989] Tihanyi, K.; Talbot, B.; Brzezinski, R.; Thirion, J.P. Purification and characterization of alcohol dehydrogenase from soybean (1989), Phytochemistry, 28, 1335-1338.
[Liang 1990] Liang, Z.Q.; Hayase, F.; Nishimura, T.; Kato, H. Purification and characterization of NAD-dependent alcohol dehydrogenase and NADH-dependent 2-oxoaldehyde reductase from parsley (1990), Agric. Biol. Chem., 54, 1717-1719.
[Hatanaka 1972] Hatanaka, A.; Harada, T. Purification and properties of alcohol dehydrogenase from tea seeds (1972), Agric. Biol. Chem., 36, 2033-2035.
[Stiborova 1979] Stiborova, M.; Leblova, S. Kinetics of the reaction catalysed by rape alcohol dehydrogenase (1979), Phytochemistry, 18, 23-24.
[Lai 1982] Lai, Y.K.; Chandlee, J.M.; Scandalios, J.G. Purification and characterization of three non-allelic alcohol dehydrogenase isoenzymes in maize (1982), Biochim. Biophys. Acta, 706, 9-18.
[Leblova 1972] Leblova, S.; Ehlichova, D. Purification and some properties of alcohol dehydrogenase from maize (1972), Phytochemistry, 11, 1345-1346.
[Langston 1980] Langston, P.J.; Pace, C.N.; Hart, G.E. Wheat alcohol dehydrogenase iszymes. Purification, characterization, and gene expression (1980), Plant Physiol., 65, 518-522.
[Langston 1979] Langston, P.J.; Hart, G.E.; Pace, C.N. Purification and partial characterization of alcohol dehydrogenase from wheat (1979), Arch. Biochem. Biophys., 196, 611-618.
[Mayne 1985] Mayne, M.G.; Lea, P.J. Properties of three sets of isoenzymes of alcohol dehydrogenase isolated from barley (Hordeum vulgare) (1985), Phytochemistry, 24, 1433-1438.
[Shimomura 1983] Shimomura, S.; Beevers, H. Alcohol dehydrogenase inactivator from rice seedlings. Properties and intracellular location (1983), Plant Physiol., 71, 742-746.
[Creaser 1985] Creaser, E.H.; Porter, R.L.; Britt, K.A.; Pateman, J.A.; Doy, C.H. Purification and preliminary characterization of alcohol dehydrogenase from Aspergillus nidulans (1985), Biochem. J., 225, 449-454.
[Yabe 1992] Yabe, M.; Shitara, K.; Kawashima, J.; Shinoyama, H.; Ando, A.; Fujii, T. Purification and properties of an alcohol dehydrogenase isozyme from a methanol-using yeast, Candida sp. N-16 (1992), Biosci. Biotechnol. Biochem., 56, 338-339.
[Morosoli 1974] Morosoli, R.; Begin-Heick, N. The partial purification and characterization of cytosol alcohol dehydrogenase from Astasia (1974), Biochem. J., 141, 469-475.
[Rudge 1986] Rudge, J.; Bickerstaff, G.F. Purification and properties of an alcohol dehydrogenase from Sporotrichum pulverulentum (1986), Enzyme Microb. Technol., 8, 120-124.
[Indrati 1992] Indrati, R.; Ohita, Y. Purification and properties of alcohol dehydrogenase from a mutant strain of Candida guilliermondii (1992), Can. J. Microbiol., 38, 953-957.
[Tkachenko 2000] Tkachenko, A.G.; Winston, G.W. Interaction of alcohol dehydrogenase with tert-butylhydroperoxide: stimulation of the horse liver and inhibition of the yeast enzyme (2000), Arch. Biochem. Biophys., 380, 165-173.
[Drewke 1988] Drewke, C.; Ciriacy, M. Overexpression, purification and properties of alcohol dehydrogenase IV from Saccharomyces cerevisiae (1988), Biochim. Biophys. Acta, 950, 54-60.
[Yamazaki 1984] Yamazaki, Y.; Maeda, H.; Satoh, A.; Hiromi, K. A kinetic study on the binding of monomeric and polymeric derivatives of NAD+ to yeast alcohol dehydrogenase (1984), J. Biochem., 95, 109-115.
[Mazid 1982] Mazid, M.A.; Laidler, K.J. pH Dependence of free and immobilized yeast alcohol dehydrogenase kinetics (1982), Can. J. Microbiol., 60, 100-107.
[Dickinson 1973] Dickinson, F.M.; Monger, G.P. A study of the kinetics and mechanism of yeast alcohol dehydrogenase with a variety of substrates (1973), Biochem. J., 131, 261-270.
[Ganzhorn 1987] Ganzhorn, A.J.; Green, D.W.; Hershey, A.D.; Gould, R.M.; Plapp, B.V. Kinetic characterization of yeast alcohol dehydrogenases. Amino acid residue 294 and substrate specificity (1987), J. Biol. Chem., 262, 3754-3761.
[Weinhold 1995] Weinhold, E.G.; Benner, S.A. Engineering yeast alcohol dehydrogenase. Replacing Trp54 by Leu broadens substrate specificity (1995), Protein Eng., 8, 457-461.
[Pocker 1996] Pocker, Y.; Li, H. Mechanistic enzymology of liver alcohol dehydrogenase. Kinetic and stereochemical characterization of retinal oxidation and reduction (1996), Adv. Exp.Med. Biol., 6, 331-338.
[Leskovac 1998] Leskovac, V.; Trivic, S.; Anderson, B.M. Use of competitive dead-end inhibitors to determine the chemical mechanism of action of yeast alcohol dehydrogenase (1998), Mol. Cell. Biochem., 178, 219-227.
[Keung 1996] Keung, W.M. Isolation and characterization of three alcohol dehydrogenase isozymes from Syrian golden hamster (1996), Alcohol. Clin. Exp. Res., 20, 213-220.
[Yin 1990] Yin, S.J.; Wang, M.F.; Liao, C.S.; Chen, C.M.; Wu, C.W. Identification of a human stomach alcohol dehydrogenase with distinctive kinetic properties (1990), Biochem. Int., 22, 829-835.
[Osterman 1993] Osterman, J.C.; Chiang, Y.; Markwell, J. Characterization of mutation-induced changes in the maize (Zea mays L.) ADH1-1S1108 alcohol dehydrogenase (1993), Biochem. Genet., 31, 497-506.
[Langeland 1999] Langeland, B.T.; Morris, D.L.; McKinley-McKee, J.S. Metal binding properties of thiols: complexes with horse liver alcohol dehydrogenase (1999), Comp. Biochem. Physiol. B, 123, 155-162.
[Hensgens 1993] Hensgens, C.M.H.; Vonck, J.; van Beeumen, J.; Bruggen, E.F.J.; Hansen, T.A. Purification and characterization of an oxygen-labile, NAD-dependent alcohol dehydrogenase from Desulfovibrio gigas (1993), J. Bacteriol., 175, 2859-2863.
[Flores 1996] Flores, B.M.; Stanley, S.L.; Yong, T.S.; Ali, M.; Yang, W.; Diedrich, D.L.; Torian, B.E. Surface localization, regulation, and biologic properties of the 96-kDA alcohol/aldehyde dehydrogenase (EhADH2) of pathogenic Entamoeba histolytica (1996), J. Infect. Dis., 173, 226-231.
[Persson 1993] Persson, B.; Bergman, T.; Keung, W.M.; Waldenstroem, U.; Holmquist, B.; Vallee, B.L.; Joernvall, H. Basic features of class-I alcohol dehydrogenase variable and constant segments coordinated by inter-class and intra-class variabvility. Conclusions from characterization of the alligator enzyme (1993), Eur. J. Biochem., 216, 49-56.
[Gergel 1996] Gergel, D.; Cederbaum, A.I. Inhibition of the catalytic activity of alcohol dehydrogenase by nitric oxide is associated with S nitrosylation and the release of zinc (1996), Biochemistry, 35, 16186-16194.
[Lamed 1980] Lamed, R.; Zeikus, J.G. Ethanol production by thermophilic bacteria: relationship between fermentation product yields of and catabolic enzyme activities in Clostridium thermocellum and Thermoanaerobium brockii (1980), J. Bacteriol., 144, 569-578.
[Hadizadeh 2004] Hadizadeh, M.; Keyhani, E. Detection and kinetic properties of alcohol dehydrogenase in dormant corm of Crocus sativus L (2004), Acta Hortic., 650, 127-139.
[Stroemberg 2004] Stroemberg, P.; Svensson, S.; Berst, K.B.; Plapp, B.V.; Höög, J.O. Enzymatic mechanism of low-activity mouse alcohol dehydrogenase 2 (2004), Biochemistry, 43, 1323-1328.
[Chinnawirotpisan 2003] Chinnawirotpisan, P.; Matsushita, K.; Toyama, H.; Adachi, O.; Limtong, S.; Theeragool, G. Purification and characterization of two NAD-dependent alcohol dehydrogenases (ADHs) induced in the quinoprotein ADH-deficient mutant of Acetobacter pasteurianus SKU1108 (2003), Biosci. Biotechnol. Biochem., 67, 958-965.
[Kosjek 2004] Kosjek, B.; Stampfer, W.; Pogorevc, M.; Goessler, W.; Faber, K.; Kroutil, W. Purification and characterization of a chemotolerant alcohol dehydrogenase applicable to coupled redox reactions (2004), Biotechnol. Bioeng., 86, 55-62.
[Yoon 2002] Yoon, S.Y.; Noh, H.S.; Kim, E.H.; Kong, K.H. The highly stable alcohol dehydrogenase of Thermomicrobium roseum: purification and molecular characterization (2002), Comp. Biochem. Physiol. B, 132, 415-422.
[Leskovac 2002] Leskovac, V.; Trivic, S.; Pericin, D. The three zinc-containing alcohol dehydrogenases from bakers' yeast, Saccharomyces cerevisiae (2002), FEMS Yeast Res., 2, 481-494.
[Miroliaei 2002] Miroliaei, M.; Nemat-Gorgani, M. Effect of organic solvents on stability and activity of two related alcohol dehydrogenases: a comparative study (2002), Int. J. Biochem. Cell Biol., 34, 169-175.
[Espinosa 2004] Espinosa, A.; Clark, D.; Stanley, S.L., Jr. Entamoeba histolytica alcohol dehydrogenase 2 (EhADH2) as a target for anti-amoebic agents (2004), J. Antimicrob. Chemother., 54, 56-59.
[Chou 2002] Chou, C.F.; Lai, C.L.; Chang, Y.C.; Duester, G.; Yin, S.J. Kinetic mechanism of human class IV alcohol dehydrogenase functioning as retinol dehydrogenase (2002), J. Biol. Chem., 277, 25209-25216.
[Rosell 2003] Rosell, A.; Valencia, E.; Ochoa, W.F.; Fita, I.; Pares, X.; Farres, J. Complete reversal of coenzyme specificity by concerted mutation of three consecutive residues in alcohol dehydrogenase (2003), J. Biol. Chem., 278, 40573-40580.
[Levin 2004] Levin, I.; Meiri, G.; Peretz, M.; Burstein, Y.; Frolow, F. The ternary complex of Pseudomonas aeruginosa alcohol dehydrogenase with NADH and ethylene glycol (2004), Protein Sci., 13, 1547-1556.
[Kragl 1996] Kragl, U.; Kruse, W.; Hummel, W.; Wandrey, C. Enzyme engineering aspects of biocatalysis: Cofactor regeneration as example (1996), Biotechnol. Bioeng., 52, 309-319.
[Vicenzi 1997] Vicenzi, J.T.; Zmijewski, M.J.; Reinhard, M.R.; Landen, B.E.; Muth, W.L.; Marler, P.G. Large-scale stereoselective enzymatic ketone reduction with in-situ product removal via polymeric adsorbent resins (1997), Enzyme Microb. Technol., 20, 494-499.
[Sit 1990] Sit, S.Y.; Parker, R.A.; Motoc, I.; Han, W.; Balasubramanian, N. Synthesis, biological profile, and quantitative structure-activity relationship of a series of novel 3-hydroxy-3-methylglutaryl coenzyme A reductase inhibitors (1990), J. Med. Chem., 33, 2982-2999.
[Blacklock 1993] Blacklock, T.J.; Sohar, P.; Butcher, J.W.; Lamanec, T.; Grabowski, E.J.J. An enantioselective synthesis of the topically-active carbonic anhydrase inhibitor MK-0507:5,6-dihydro-(s)-4-(ethylamino)-(s)-6-mehtyl-4H-thieno[2,3-beta]thiopyran-2-sulfonamide 7,7-dioxide hydrochloride (1993), J. Org. Chem., 58, 1672-1679.
[Inoue 2005] Inoue, K.; Makino, Y.; Itoh, N. Purification and characterization of a novel alcohol dehydrogenase from Leifsonia sp. strain S749: a promising biocatalyst for an asymmetric hydrogen transfer bioreduction (2005), Appl. Environ. Microbiol., 71, 3633-3641.
[Kalnenieks 2005] Kalnenieks, U.; Galinina, N.; Toma, M.M. Physiological regulation of the properties of alcohol dehydrogenase II (ADH II) of Zymomonas mobilis: NADH renders ADH II resistant to cyanide and aeration (2005), Arch. Microbiol., 183, 450-455.
[Hirano 2005] Hirano, J.; Miyamoto, K.; Ohta, H. Purification and characterization of the alcohol dehydrogenase with a broad substrate specificity originated from 2-phenylethanol-assimilating Brevibacterium sp. KU 1309 (2005), J. Biosci. Bioeng., 100, 318-322.
[Manriquez 2006] Manriquez, D.; El-Sharkawy, I.; Flores, F.B.; El-Yahyaoui, F.; Regad, F.; Bouzayen, M.; Latche, A.; Pech, J.C. Two highly divergent alcohol dehydrogenases of melon exhibit fruit ripening-specific expression and distinct biochemical characteristics (2006), Plant Mol. Biol., 61, 675-685.
[Trincone 1990] Trincone, A.; Lama, L.; Rella, R.; D'Auria, S.; Raia, C.A.; Nicolaus, B. Determination of hydride transfer stereospecificity of NADH-dependent alcohol-aldehyde/ketone oxidoreductase from Sulfolobus solfataricus (1990), Biochim. Biophys. Acta, 1041, 94-96.
[Esposito 2003b] Esposito, L.; Bruno, I.; Sica, F.; Raia, C.A.; Giordano, A.; Rossi, M.; Mazzarella, L.; Zagari, A. Structural study of a single-point mutant of Sulfolobus solfataricus alcohol dehydrogenase with enhanced activity. (2003), FEBS Lett., 539, 14-18.
[Cannio 1999] Cannio, R.; Fiorentino, G.; Rossi, M.; Bartolucci, S. The alcohol dehydrogenase gene: distribution among Sulfolobales and regulation in Sulfolobus solfataricus (1999), FEMS Microbiol. Lett., 170, 31-39.
[Esposito 2002] Esposito, L.; Sica, F.; Raia, C.A.; Giordano, A.; Rossi, M.; Mazzarella, L.; Zagari, A. Crystal structure of the alcohol dehydrogenase from the hyperthermophilic archaeon Sulfolobus solfataricus at 1.85 A resolution (2002), J. Mol. Biol., 318, 463-477.
[Raia 2001] Raia, C.A.; Giordano, A.; Rossi, M. Alcohol dehydrogenase from Sulfolobus solfataricus (2001), Methods Enzymol., 331, 176-195.
[Pennacchio 2008] Pennacchio, A.; Pucci, B.; Secundo, F.; La Cara, F.; Rossi, M.; Raia, C.A. Purification and characterization of a novel recombinant highly enantioselective short-chain NAD(H)-dependent alcohol dehydrogenase from Thermus thermophilus (2008), Appl. Environ. Microbiol., 74, 3949-3958.
[Staab 2008] Staab, C.A.; Hellgren, M.; Hoeoeg, J.O. Medium- and short-chain dehydrogenase/reductase gene and protein families: Dual functions of alcohol dehydrogenase 3: implications with focus on formaldehyde dehydrogenase and S-nitrosoglutathione reductase activities (2008), Cell. Mol. Life Sci., 65, 3950-3960.
[Yanai 2009] Yanai, H.; Doi, K.; Ohshima, T. Sulfolobus tokodaii ST0053 produces a novel thermostable, NAD-dependent medium-chain alcohol dehydrogenase (2009), Appl. Environ. Microbiol., 75, 1758-1763.
[Pennacchio 2013a] Pennacchio, A.; Sannino, V.; Sorrentino, G.; Rossi, M.; Raia, C.A.; Esposito, L. Biochemical and structural characterization of recombinant short-chain NAD(H)-dependent dehydrogenase/reductase from Sulfolobus acidocaldarius highly enantioselective on diaryl diketone benzil (2013), Appl. Microbiol. Biotechnol., 97, 3949-3964.
[Pennacchio 2010a] Pennacchio, A.; Giordano, A.; Pucci, B.; Rossi, M.; Raia, C.A. Biochemical characterization of a recombinant short-chain NAD(H)-dependent dehydrogenase/reductase from Sulfolobus acidocaldarius (2010), Extremophiles, 14, 193-204.
[Suwannarangsee 2012] Suwannarangsee, S.; Kim, S.; Kim, O.C.; Oh, D.B.; Seo, J.W.; Kim, C.H.; Rhee, S.K.; Kang, H.A.; Chulalaksananukul, W.; Kwon, O. Characterization of alcohol dehydrogenase 3 of the thermotolerant methylotrophic yeast Hansenula polymorpha (2012), Appl. Microbiol. Biotechnol., 96, 697-709.
[Elleuche 2013] Elleuche, S.; Fodor, K.; Klippel, B.; von der Heyde, A.; Wilmanns, M.; Antranikian, G. Structural and biochemical characterisation of a NAD+-dependent alcohol dehydrogenase from Oenococcus oeni as a new model molecule for industrial biotechnology applications (2013), Appl. Microbiol. Biotechnol., 97, 8963-8975.
[Kawano 2011] Kawano, S.; Yano, M.; Hasegawa, J.; Yasohara, Y. Purification and characterization of an NADH-dependent alcohol dehydrogenase from Candida maris for the synthesis of optically active 1-(pyridyl)ethanol derivatives (2011), Biosci. Biotechnol. Biochem., 75, 1055-1060.
[Zhou 2013] Zhou, S.; Zhang, S.C.; Lai, D.Y.; Zhang, S.L.; Chen, Z.M. Biocatalytic characterization of a short-chain alcohol dehydrogenase with broad substrate specificity from thermophilic Carboxydothermus hydrogenoformans (2013), Biotechnol. Lett., 35, 359-365.
[Wang 2011] Wang, N.; Shi, H.; Yao, Q.; Zhou, Y.; Kang, L.; Chen, H.; Chen, K. Cloning, expression and characterization of alcohol dehydrogenases in the silkworm Bombyx mori (2011), Genet. Mol. Biol., 34, 240-243.
[Giersberg 2012] Giersberg, M.; Degelmann, A.; Bode, R.; Piontek, M.; Kunze, G. Production of a thermostable alcohol dehydrogenase from Rhodococcus ruber in three different yeast species using the Xplor2 transformation/expression platform (2012), J. Ind. Microbiol. Biotechnol., 39, 1385-1396.
[Komatsu 2011] Komatsu, S.; Deschamps, T.; Thibaut, D.; Hiraga, S.; Kato, M.; Chiba, M.; Hashiguchi, A.; Tougou, M.; Shimamura, S.; Yasue, H. Characterization of a novel flooding stress-responsive alcohol dehydrogenase expressed in soybean roots (2011), Plant Mol. Biol., 77, 309-322.
[Pennacchio 2013b] Pennacchio, A.; Rossi, M.; Raia, C.A. Synthesis of cinnamyl alcohol from cinnamaldehyde with Bacillus stearothermophilus alcohol dehydrogenase as the isolated enzyme and in recombinant E. coli cells (2013), Appl. Biochem. Biotechnol., 170, 1482-1490.
[Extance 2013] Extance, J.; Crennell, S.J.; Eley, K.; Cripps, R.; Hough, D.W.; Danson, M.J. Structure of a bifunctional alcohol dehydrogenase involved in bioethanol generation in Geobacillus thermoglucosidasius (2013), Acta Crystallogr. Sect. D, 69, 2104-2115.
[Wu 2013] Wu, X.; Zhang, C.; Orita, I.; Imanaka, T.; Fukui, T.; Xing, X.H. Thermostable alcohol dehydrogenase from Thermococcus kodakarensis KOD1 for enantioselective bioconversion of aromatic secondary alcohols (2013), Appl. Environ. Microbiol., 79, 2209-2217.
[Kirmair 2015] Kirmair, L.; Seiler, D.L.; Skerra, A. Stability engineering of the Geobacillus stearothermophilus alcohol dehydrogenase and application for the synthesis of a polyamide 12 precursor (2015), Appl. Microbiol. Biotechnol., 99, 10501-10513.
[Liang 2014] Liang, J.J.; Zhang, M.L.; Ding, M.; Mai, Z.M.; Wu, S.X.; Du, Y.; Feng, J.X. Alcohol dehydrogenases from Kluyveromyces marxianus: heterologous expression in Escherichia coli and biochemical characterization (2014), BMC Biotechnol., 14, 45.
[Kannuchamy 2016] Kannuchamy, S.; Mukund, N.; Saleena, L.M. Genetic engineering of Clostridium thermocellum DSM1313 for enhanced ethanol production (2016), BMC Biotechnol., 16, 34.
[Guagliardi 1996] Guagliardi, A.; Martino, M.; Iaccarino, I.; De Rosa, M.; Rossi, M.; Bartolucci, S. Purification and characterization of the alcohol dehydrogenase from a novel strain of Bacillus stearothermophilus growing at 70°C (1996), Int. J. Biochem. Cell Biol., 28, 239-246.
[Lo 2015] Lo, J.; Zheng, T.; Hon, S.; Olson, D.G.; Lynd, L.R. The bifunctional alcohol and aldehyde dehydrogenase gene, adhE, is necessary for ethanol production in Clostridium thermocellum and Thermoanaerobacterium saccharolyticum (2015), J. Bacteriol., 197, 1386-1393.
[Brown 2011] Brown, S.; Guss, A.; Karpinets, T.; Parks, J.; Smolin, N.; Yang, S.; Land, M.; Klingeman, D.; Bhandiwad, A.; Rodriguez Jr., M.; Raman, B.; Shao, X.; Mielenz, J.; Smith, J.; Keller, M.; Lynd, L. Mutant alcohol dehydrogenase leads to improved ethanol tolerance in Clostridium thermocellum (2011), Proc. Natl. Acad. Sci. USA, 108, 13752-13757.
[Pennacchio 2010b] Pennacchio, A.; Giordano, A.; Esposito, L.; Langella, E.; Rossi, M.; Raia, C.A. Insight into the stereospecificity of short-chain thermus thermophilus alcohol dehydrogenase showing pro-S hydride transfer and prelog enantioselectivity (2010), Protein Pept. Lett., 17, 437-443.
[Hong 2015] Hong, S.H.; Ngo, H.P.; Kang, L.W.; Oh, D.K. Characterization of alcohol dehydrogenase from Kangiella koreensis and its application to production of all-trans-retinol (2015), Biotechnol. Lett., 37, 849-856.
[Keller 2017] Keller, M.W.; Lipscomb, G.L.; Nguyen, D.M.; Crowley, A.T.; Schut, G.J.; Scott, I.; Kelly, R.M.; Adams, M.W. Ethanol production by the hyperthermophilic archaeon Pyrococcus furiosus by expression of bacterial bifunctional alcohol dehydrogenases (2017), Microb. Biotechnol., 10, 1535-1545.
[Wang 2017] Wang, H.; Xiao, D.; Zhou, C.; Wang, L.; Wu, L.; Lu, Y.; Xiang, Q.; Zhao, K.; Li, X.; Ma, M. YLL056C from Saccharomyces cerevisiae encodes a novel protein with aldehyde reductase activity (2017), Appl. Microbiol. Biotechnol., 101, 4507-4520.
[Ashraf 2017a] Ashraf, R.; Rashid, N.; Kanai, T.; Imanaka, T.; Akhtar, M. Pcal_1311, an alcohol dehydrogenase homologue from Pyrobaculum calidifontis, displays NADH-dependent high aldehyde reductase activity (2017), Extremophiles, 21, 1101-1110.
[Kwak 2014] Kwak, M.K.; Ku, M.; Kang, S.O. NAD+-linked alcohol dehydrogenase 1 regulates methylglyoxal concentration in Candida albicans (2014), FEBS Lett., 588, 1144-1153 .
[Tsuji 2016b] Tsuji, K.; Yoon, K.S.; Ogo, S. Biochemical characterization of a bifunctional acetaldehyde-alcohol dehydrogenase purified from a facultative anaerobic bacterium Citrobacter sp. S-77 (2016), J. Biosci. Bioeng., 121, 253-258 .
[Campbell 2010] Campbell, E.; Wheeldon, I.; Banta, S. Broadening the cofactor specificity of a thermostable alcohol dehydrogenase using rational protein design introduces novel kinetic transient behavior (2010), Biotechnol. Bioeng., 107, 763-774 .
[Zhu 2009] Zhu, D.; Hyatt, B.; Hua, L. Enzymatic hydrogen transfer reduction of alpha-chloro aromatic ketones catalyzed by a hyperthermophilic alcohol dehydrogenase (2009), J. Mol. Catal. B, 56, 272-276 .
[Solanki 2017] Solanki, K.; Abdallah, W.; Banta, S. Engineering the cofactor specificity of an alcohol dehydrogenase via single mutations or insertions distal to the 2'-phosphate group of NADP(H) (2017), Protein Eng. Des. Sel., 30, 373-380 .
[Enugala 2020] Enugala, T.; Morato, M.; Kamerlin, S.; Widersten, M. The role of substrate-coenzyme crosstalk in determining turnover rates in Rhodococcus ruber alcohol dehydrogenase (2020), ACS Catal., 10, 9115-9128 .
[Haghighi 2020] Haghighi, O.; Moradi, M. In silico study of the structure and ligand interactions of alcohol dehydrogenase from cyanobacterium Synechocystis sp. PCC 6803 as a key enzyme for biofuel production (2020), Appl. Biochem. Biotechnol., 192, 1346-1367 .
[Kamenskikh 2018] Kamenskikh, K.; Vekshin, N. Reactions of NADH oxidation by tetrazolium and ubiquinone catalyzed by yeast alcohol dehydrogenase (2018), Appl. Biochem. Microbiol., 54, 316-319 .
[Plapp 2021] Plapp, B.; Subramanian, R. Alternative binding modes in abortive NADH-alcohol complexes of horse liver alcohol dehydrogenase (2021), Arch. Biochem. Biophys., 701, 108825 .
[Guntupalli 2021] Guntupalli, S.R.; Li, Z.; Chang, L.; Plapp, B.V.; Subramanian, R. Cryo-electron microscopy structures of yeast alcohol dehydrogenase (2021), Biochemistry, 60, 663-677 .
[Dumont 2018] Dumont, S.; Bykova, N.V.; Khaou, A.; Besserour, Y.; Dorval, M.; Rivoal, J. Arabidopsis thaliana alcohol dehydrogenase is differently affected by several redox modifications (2018), PLoS ONE, 13, e0204530 .
[Shah 2018] Shah, S.; Agera, R.; Sharma, P.; Sunder, A.; Bajwa, H.; James, H.; Gaikaiwari, R.; Wangikar, P. Development of biotransformation process for asymmetric reduction with novel anti-Prelog NADH-dependent alcohol dehydrogenases (2018), Process Biochem., 70, 71-78 .
[Van Lis 2017] Van Lis, R.; Popek, M.; Coute, Y.; Kosta, A.; Drapier, D.; Nitschke, W.; Atteia, A. Concerted up-regulation of aldehyde/alcohol dehydrogenase (ADHE) and starch in Chlamydomonas reinhardtii increases survival under dark anoxia (2017), J. Biol. Chem., 292, 2395-2410 .
[Ouyang 2021] Ouyang, Y.; Li, Q.; Kuang, X.; Wang, H.; Wu, J.; Ayepa, E.; Chen, H.; Abrha, G.; Zhang, Z.; Li, X.; Ma, M. YMR152W from Saccharomyces cerevisiae encoding a novel aldehyde reductase for detoxification of aldehydes derived from lignocellulosic biomass (2021), J. Biosci. Bioeng., 131, 39-46 .
[Liu 2009] Liu, X.; Dong, Y.; Zhang, J.; Zhang, A.; Wang, L.; Feng, L. Two novel metal-independent long-chain alkyl alcohol dehydrogenases from Geobacillus thermodenitrificans NG80-2 (2009), Microbiology, 155, 2078-2085 .
[Pony 2020] Pony, P.; Rapisarda, C.; Terradot, L.; Marza, E.; Fronzes, R. Filamentation of the bacterial bi-functional alcohol/aldehyde dehydrogenase AdhE is essential for substrate channeling and enzymatic regulation (2020), Nat. Commun., 11, 1426 .